IKBKB (Homo sapiens): relations recorded in Comparative Toxicogenomics Database
Pathway Commons computed the links between genes from records about chemicals. Many just mean that two genes share a chemical or a treatment in the cited papers.

IKBKB changes the state of NFKBIA [PMID 7479976, 7739562, 7796813, 7878466, 8550590, 8601309 and 151 more].
IKBKB controls expression of APOA1 [PMID 31842455]; BCL2 [PMID 17029595]; CCL2; CCN2 [PMID 17965732]; CXCL8 [PMID 21220698]; GADD45A [PMID 30177839]; MDM2 [PMID 30177839]; MMP9 [PMID 26514923]; NFKB1 [PMID 17029595]; TNF; TP63 [PMID 21466819].
IKBKB has its expression controlled by DAPK1 [PMID 30177839]; ETS1 [PMID 30177839]; TNF [PMID 22988968]; TNFSF10 [PMID 16450389]; TP53 [PMID 30177839].
IKBKB has its state changed by AQP7 [PMID 10967126, 11972053, 30177839]; AQP9 [PMID 10967126, 11972053, 19341753, 30177839]; AS3MT [PMID 10967126, 28537708, 30177839]; CA1 [PMID 17029595, 23720494]; CTSL [PMID 10967126, 23968587, 30177839]; CXCL10 [PMID 28924041]; EGF [PMID 1502195, 17029595]; GSTM1 [PMID 21621609]; GSTO1 [PMID 10967126, 16930657, 30177839]; HNRNPD [PMID 21135123]; HSPA1B [PMID 16513158, 17029595]; IFNA1 [PMID 16005709, 17029595]; IFNA13 [PMID 16005709, 17029595]; IFNG [PMID 17029595, 19306086]; IL1A [PMID 1502195, 9278552, 17029595]; IL1B [PMID 1502195, 17029595]; IL6 [PMID 16513158, 17029595, 20471814, 21333594]; IRF5 [PMID 28924041]; LEP [PMID 10965932, 17029595]; MCOLN1 [PMID 17029595, 20864526]; MIR182 [PMID 17029595, 22045813]; MIR183 [PMID 17029595, 22045813]; MIR96 [PMID 17029595, 22045813]; NBDY [PMID 17029595, 23720494]; NGB [PMID 17029595, 19154338].
IKBKB has its state changed by OGA; PNP [PMID 10967126, 12928150, 19248796, 30177839]; PPCDC [PMID 17029595, 23720494]; PSEN1 [PMID 17029595, 21239495]; SLC10A1 [PMID 27129696, 32209977]; SLC11A2 [PMID 17029595, 19306086]; SLC30A1 [PMID 17029595, 18615482]; SLC30A2 [PMID 17029595, 17065149, 17126599, 17349999, 19494234, 19496757]; SLC30A3 [PMID 17029595, 17349999]; SLC30A5 [PMID 17029595, 17234632]; SLC30A8 [PMID 16984975, 17029595]; SLC39A1 [PMID 11301334, 12888280, 14525987, 15322118, 17029595, 17126599 and 1 more]; SLC39A4 [PMID 12801924, 14709598, 15322118, 17029595, 17126599, 17202136]; SLC39A6 [PMID 12839489, 17029595, 17126599, 18272141]; SLC39A8 [PMID 17029595, 18390834]; SLCO1B1 [PMID 10967126, 16479312, 30177839]; TLR4 [PMID 11390458, 14660645, 17707128, 36350155]; TNF [PMID 7532385, 9430227, 10795740, 10958661, 11429546, 11461927 and 6 more]; TRPM7 [PMID 17029595, 30770447]; TRPV5 [PMID 17029595, 23968883]; TRPV6 [PMID 17029595, 21146870].
IKBKB is affected by (+)-artemisinin [PMID 18463201]; (-)-epigallocatechin 3-gallate [PMID 22079256]; (R,R,R)-alpha-tocopherol [PMID 34310962]; (S)-colchicine [PMID 17029595]; 1'-acetoxychavicol acetate [PMID 15905586]; 15-oxo-ETE [PMID 25450232]; 17beta-estradiol [PMID 26220752]; 2,2',5,5'-tetrachlorobiphenyl [PMID 36804509]; 2-acetamidofluorene [PMID 11960367]; 2-palmitoylglycerol [PMID 37199045]; 5-fluorouracil [PMID 30177839]; Arsenic [PMID 19945496, 25304211, 31864032]; Arsenic Trioxide [PMID 19763917, 22988968, 23949314, 29633893]; Atractylodin [PMID 34152691]; Carbon [PMID 31268311]; Carnosol [PMID 20116392]; Copper [PMID 30911355]; Dithiothreitol [PMID 20584749]; Evodiamine [PMID 15710601]; Fusaric acid [PMID 30582969]; JBIR-99 [PMID 31433962]; LY294002 [PMID 18789402]; Manganese [PMID 34310962]; N(alpha)-methyl-L-tryptophan [PMID 31054353]; N-acetyl-L-cysteine [PMID 17395010, 34310962].
IKBKB is affected by Nonylphenol [PMID 35998786]; Piplartine [PMID 31518571]; Resveratrol [PMID 23452621, 23557933, 25692777]; Selenium [PMID 21481475]; Sodium salicylate [PMID 23504962]; Zinc deficiency [PMID 16979875, 17029595]; [6]-Shogaol [PMID 23899529]; acetylsalicylic acid [PMID 10480951, 16199534, 16472047]; acrolein [PMID 15650393, 32699268]; afatinib [PMID 22242139]; aflatoxin B1 [PMID 27153756]; all-trans-retinoic acid [PMID 23724009]; alpha-pinene [PMID 32699268]; anethole [PMID 10871845]; apigenin [PMID 24148603, 25557508, 36350155]; aristolochic acid A [PMID 33212167]; arsenite(3-) [PMID 10967126, 30177839]; azadirachtin A [PMID 20429769]; benzo[a]pyrene [PMID 27901495]; benzo[e]pyrene [PMID 30157460]; beta-D-glucosamine 6-sulfate [PMID 21877189]; bisphenol A [PMID 17010207, 25181051, 29793316, 33670352]; bortezomib [PMID 19417023, 20471514]; cadmium atom [PMID 21481475]; cannabidiol [PMID 30096889].
IKBKB is affected by chelator [PMID 30911355]; chloroquine [PMID 26116531]; chrysin [PMID 30016632]; cisplatin [PMID 27392435]; curcumin [PMID 16023083, 16219905, 16678799, 23452621, 29793316]; cytochalasin D [PMID 17029595]; dimercaprol [PMID 10967126]; dimethyl fumarate [PMID 26683377]; dioxygen [PMID 23452621]; doxorubicin [PMID 18463201]; emamectin benzoate [PMID 36269090]; enzyme inhibitor [PMID 23301498]; etoposide [PMID 30177839]; fluorescein 5-isothiocyanate; fullerene [PMID 22342292]; fulvestrant [PMID 26220752]; gallic acid [PMID 21420233]; genistein [PMID 23452621]; ibrutinib [PMID 25049379]; indole-3-methanol [PMID 15811958]; lipopolysaccharide [PMID 17594812, 18786831, 18789402, 20054000, 21135123, 21877189 and 11 more]; mangiferin [PMID 21420233]; melittin [PMID 17067557]; metformin [PMID 29309887]; methapyrilene [PMID 30157460].
IKBKB is affected by miquelianin [PMID 23504962]; neratinib [PMID 22242139]; nickel dichloride [PMID 30016632]; niclosamide [PMID 26116531]; nitroprusside [PMID 17067557]; o-anisidine [PMID 28089782]; ozone [PMID 21621609, 32699268]; paclitaxel [PMID 29309887]; paracetamol [PMID 21420995]; parthenolide [PMID 18463201]; phorbol 13-acetate 12-myristate [PMID 16474181, 20584749, 23899529, 26220752]; pioglitazone [PMID 32589349]; platycodin D [PMID 16631160]; polychlorobiphenyl [PMID 24960055]; polysaccharide [PMID 15894585]; potassium chromate [PMID 22079256]; quercetin [PMID 23504962, 30016632]; reactive oxygen species [PMID 25800948]; resiquimod [PMID 28924041]; rocaglamide [PMID 31433962]; selenomethionine [PMID 17222674]; simvastatin [PMID 17277159, 18463201]; sodium arsenite [PMID 23069812, 29528074]; sulfasalazine [PMID 15564333]; sulindac [PMID 19526344].
IKBKB is affected by sulindac sulfide [PMID 11912124]; sunitinib [PMID 31533062]; testosterone [PMID 33359661]; titanium dioxide [PMID 22342292, 29128614, 29264374]; triptonide [PMID 31866380]; valproic acid [PMID 29154799]; vincaleukoblastine [PMID 17029595]; volatile organic compound [PMID 32699268]; vorinostat [PMID 16450389, 17681667]; wedelolactone [PMID 25450232]; zerumbone [PMID 16007145]; zinc dichloride [PMID 21540303].
IKBKB is in a complex with ETS1; MDM2; NFKBIA [PMID 9751059]; TP53.